MNXR146213: Hydrogenobyrinic acid a c diamide synthase glutamine hydrolysing

Reaction: diphosphate + 2 ADP + Hydrogenobyrinate a,c diamide + 2 L-glutamate = 2 L-glutamine + 2 ATP + Hydrogenobyrinate + H2O
Not balanced or not checked.
Compounds:
- diphosphate (MNXM11; chebi:33019), HO7P2, charge -3, SMILES [H]OP(=O)([O-])OP(=O)([O-])[O-]
- ADP (MNXM40333; chebi:456216), C10H12N5O10P2, charge -3, SMILES NC1=NC=NC2=C1N=CN2[C@@H]1O[C@H](COP(=O)([O-])OP(=O)([O-])[O-])[C@@H](O)[C@H]1O
- Hydrogenobyrinate a,c diamide (MNXM726059; biggM:hgbam)
- L-glutamate (MNXM741173; chebi:29985), C5H8NO4, charge -1, SMILES [NH3+][C@@H](CCC(=O)[O-])C(=O)[O-]
- L-glutamine (MNXM37; chebi:58359), C5H10N2O3, charge 0, SMILES NC(=O)CC[C@H]([NH3+])C(=O)[O-]
- ATP (MNXM3; chebi:30616), C10H12N5O13P3, charge -4, SMILES NC1=NC=NC2=C1N=CN2[C@@H]1O[C@H](COP(=O)([O-])OP(=O)([O-])OP(=O)([O-])[O-])[C@@H](O)[C@H]1O
- Hydrogenobyrinate (MNXM727805; biggM:hgbyr)
- H2O (WATER; mnx:WATER), H2O, charge 0, SMILES [H]O[H]

The same reaction in each source database:
- BiGG HYGBDIAS (Hydrogenobyrinic acid a c diamide synthase glutamine hydrolysing): 2 ADP C10H12N5O10P2 + 2 L-Glutamate + 2 H+ + Diphosphate + Hydrogenobyrinate a,c diamide = 2 ATP C10H12N5O13P3 + 2 L-Glutamine + H2O H2O + Hydrogenobyrinate
- BiGG R05224: 2 ADP C10H12N5O10P2 + 2 L-Glutamate + H+ + Diphosphate + Hydrogenobyrinate a,c diamide = 2 ATP C10H12N5O13P3 + 2 L-Glutamine + H2O H2O + Hydrogenobyrinate
